2-amino-3-(4'-N,N-bis(2-chloroethyl)amino)phenylpropionic acid N-oxide
Mus musculus, Comparative Toxicogenomics Database, MeSH C492908

Interactions in context:
- 2-amino-3-(4'-N,N-bis(2-chloroethyl)amino)phenylpropionic acid N-oxide inhibits the reaction [[Formaldehyde co-treated with lipopolysaccharide, E coli O55-B5] results in increased expression of HIF1A protein] (PMID 37105513)
- 2-amino-3-(4'-N,N-bis(2-chloroethyl)amino)phenylpropionic acid N-oxide inhibits the reaction [Polystyrenes analog results in increased expression of HIF1A protein] (PMID 36709824)
- 2-amino-3-(4'-N,N-bis(2-chloroethyl)amino)phenylpropionic acid N-oxide inhibits the reaction [[Formaldehyde co-treated with lipopolysaccharide, E coli O55-B5] results in increased expression of HK2 protein] (PMID 37105513)
- 2-amino-3-(4'-N,N-bis(2-chloroethyl)amino)phenylpropionic acid N-oxide inhibits the reaction [[Formaldehyde co-treated with lipopolysaccharide, E coli O55-B5] results in increased secretion of IL1B protein] (PMID 37105513)
- 2-amino-3-(4'-N,N-bis(2-chloroethyl)amino)phenylpropionic acid N-oxide inhibits the reaction [[Formaldehyde co-treated with lipopolysaccharide, E coli O55-B5] results in increased expression of LDHA protein] (PMID 37105513)
- 2-amino-3-(4'-N,N-bis(2-chloroethyl)amino)phenylpropionic acid N-oxide inhibits the reaction [[Formaldehyde co-treated with lipopolysaccharide, E coli O55-B5] results in increased expression of NOS2 protein] (PMID 37105513)
- 2-amino-3-(4'-N,N-bis(2-chloroethyl)amino)phenylpropionic acid N-oxide inhibits the reaction [[Formaldehyde co-treated with lipopolysaccharide, E coli O55-B5] results in increased expression of SLC2A1 protein] (PMID 37105513)
- 2-amino-3-(4'-N,N-bis(2-chloroethyl)amino)phenylpropionic acid N-oxide inhibits the reaction [Polystyrenes analog results in decreased expression of STAR mRNA] (PMID 36709824)
- 2-amino-3-(4'-N,N-bis(2-chloroethyl)amino)phenylpropionic acid N-oxide inhibits the reaction [Polystyrenes analog results in decreased expression of STAR protein] (PMID 36709824)

Effects on cell and tissue processes:
- 2-amino-3-(4'-N,N-bis(2-chloroethyl)amino)phenylpropionic acid N-oxide inhibits the reaction [[Formaldehyde co-treated with lipopolysaccharide, E coli O55-B5] results in increased positive regulation of glycolytic process], in RAW 264.7 Cells (PMID 37105513)
- 2-amino-3-(4'-N,N-bis(2-chloroethyl)amino)phenylpropionic acid N-oxide inhibits the reaction [[Formaldehyde co-treated with lipopolysaccharide, E coli O55-B5] results in increased positive regulation of nitric oxide biosynthetic process], in RAW 264.7 Cells (PMID 37105513)
